Pathway figure: Schematic Carotenoid Metabolic Pathway and main factors affecting carotenoid synthesis and accumulation
Paper: Inside and Beyond Color: Comparative Overview of Functional Quality of Tomato and Watermelon Fruits. Riadh Ilahy, et al. Front Plant Sci. 2019;10:769. PMC6585571, FIGURE 1

Caption: Schematic Carotenoid Metabolic Pathway and main factors affecting carotenoid synthesis and accumulation. The pathway shows the primary steps found in nearly all plant species. The synthesis of carotenoids from core primary metabolism initiates via the plastid-localized 2-C-methyl-D-erythritol 4-phosphate (MEP) pathway, leading to the production of isopentenyl diphosphate (IPP) and its isomer dimethylallyl diphosphate (DMAPP), central precursors of other isoprenoid metabolites including tocopherols, chlorophylls, quinones, gibberellins (GA), and monoterpenes. The first step of the MEP pathway involves the transketolase-type condensation of pyruvate and D-glyceraldehyde 3-phosphate (GA3P) to 1-deoxy-D-xylulose 5-phosphate (DXP) and is catalyzed by the enzyme DXP synthase (DXS). MEP is subsequently formed via an intramolecular rearrangement and reduction of DXP by the enzyme DXP reductoisomerase (DXR). MEP is then converted in IPP and DMAPP by a number of consecutive steps catalyzed by five independent enzymes: 2-C-methyl-D-erythritol 4-phosphate cytidyltransferase (MCT), 4-diphosphocytidyl-2-C-methyl-D-erythritol kinase (CMK), 2-C-methyl-D-erythritol 2,4-cyclodiphosphate synthase (MDS), 4-hydroxy-3-methylbut-2-en-1-yl diphosphate synthase (HDS), and 4-hydroxy-3-methylbut-2-enyl diphosphate reductase (HDR). IPP isomerase (IDI) catalyzes the isomerization of the relatively un-reactive (IPP) to the more-reactive DMAPP. Geranylgeranyl diphosphate (GGPP), the immediate C20 ubiquitous isoprenoid precursor in the synthesis of all plastid carotenoids, is generated by geranylgeranyl diphosphate synthase (GGPS) that catalyzes the condensation of three IPP and one DMAPP units. The first committed step in carotenoid biosynthesis is the condensation of two molecules of GGPP by phytoene synthase (PSY) to form the C40 carotenoid phytoene as a 15-(Z) isomer. Phytoene is converted to all-trans-lycopene by sequential desaturation and Z-E isomerization reactions. In plants, at least four enzymes are required: phytoene desaturase (PDS), ζ-carotene desaturase (ZDS), ζ-carotene isomerase (Z-ISO) and carotenoid isomerase (CRTISO). PDS/ZISO and ZDS/CRTISO constitute metabolic units involved in the steps catalyzing the synthesis of 9,9′-di-(Z)-ζ-carotene, and all(E)-lycopene, respectively (). Cyclization of lycopene with lycopene - (LCYE) and β-cyclases (LCYB) is a crucial branch-point in carotenoid metabolism and generates carotenoid diversity distinguished by different cyclic end groups. In one branch, a single enzyme, lycopene β-cyclase (LCYB or CYCB in tomato fruits), introduces a β-ring at both ends of lycopene to form β-carotene in da sequential two-step reaction. The first dedicated reaction in the other branch, leading to lutein, requires both LCYE and LCYB to introduce one β- and one -ring into lycopene to form α-carotene. α-carotene and β-carotene are further hydroxylated to produce xanthophylls (e.g., lutein and zeaxanthin). α-carotene is acted upon by β-ring hydroxylases (CYP97A and BCH1/2) to form zeinoxanthin, which is then hydroxylated by an -ring hydroxylase (CYP97C) to lutein. β-carotene can be hydroxylated in a two-step reaction to zeaxanthin, with β-cryptoxanthin as an intermediate product by BCH1/2. Zeaxanthin epoxidase (ZEP) hydroxylates β-rings of zeaxanthin in two consecutive steps to yield antheraxanthin and then violaxanthin. Zeaxanthin can be epoxidized to violaxanthin, and a set of light- and dark-controlled reactions known as the xanthophyll cycle rapidly optimize the concentration of violaxanthin and zeaxanthin in the cell through the action of zeaxanthin epoxidase (ZEP) and violaxanthin de-epoxidase (VDE), respectively, via antheraxanthin. Violaxanthin is converted to neoxanthin by neoxanthin synthase (NXS), which represents the final step in the core carotenoid biosynthetic pathway. Catabolism of carotenoids proceeds by their cleavage by enzymes of the carotenoid cleavage dioxygenase family (CCDs) and 9-(Z)-epoxy-carotenoid dioxygenase family (NCEDs) to produce various apocarotenoids, phytohormones (ABA and SLs) and isoprenoid volatiles. In addition to enzymatic cleavage, oxidation via peroxidases/lipo-oxygenases or non-enzymatic photochemical oxidation of carotenoids have also evidenced especially in photosynthetic tissues under high light stress and suggested to mediate carotenoid homeostasis.
